Ephb2 (Eph receptor B2)
Mus musculus, PhosphoSitePlus kinase-substrate dataset

Notation: residue and position, then seven residues on each side, with modifiable residues in lower case

Substrates (2):
- Ephb2 (Eph receptor B2): Y602 IyIDPFtyEDPNEAV in EphA2_TM (in vitro); Y596 MTPGMKIyIDPFtyE in EphA2_TM (in vitro)
- L1cam (L1 cell adhesion molecule): Y1232 DGsFIGQySGKKEKE in Bravo_FIGEY (in vivo, human kinase)
